Pathway figure: Signaling pathway by which blue light controls chemotaxis towards nitrogen sources in C
Paper: Regulation by Light of Chemotaxis to Nitrite during the Sexual Life Cycle in Chlamydomonas reinhardtii. Elena Ermilova, et al. Plants (Basel). 2014 Mar;3(1):113-127. PMC4844308, F8
Text mining of the figure suggests these Homo sapiens genes: PRKAR1B, PRKCH, PTK2B, PRKACG, PRKAR1A, PRKCI, PRKACB, PRKACA, PRKD3, PRKCG, PRKCD, PRKCZ, TNFSF14, PRKAR2B, PRKCA, PRKCQ, PRKAR2A, PRKCE, PRKCB

Caption: A model for the signaling pathway by which blue light controls chemotaxis towards nitrogen sources in C. reinhardtii during pregamete-to-gamete conversion. Black arrows indicate a stimulating effect of pharmacological compounds, T-lines indicate an inhibiting effect. Green arrows indicate stimulation of switch-off of chemotaxis, red T-line indicates exhibiting of switch-off of chemotaxis.
